Central metabolic (glycolytic, gluconeogenic, and TCA cycle) pathway reactions (adapted from reference 23) involved in the utilization of malate for DXP pathway-mediated biosynthesis of IPP and DMAPP
Pathway and efflux engineering to utilize endogenous high isoprenoid flux in Azospirillum brasilense Sp7 for sesquiterpene production. Dattesh Bala Saranga, et al. Appl Environ Microbiol. 2026 Jun;92(6). PMC13274349, F3

Schematic representation of the central metabolic (glycolytic, gluconeogenic, and TCA cycle) pathway reactions (adapted from reference 23) involved in the utilization of malate for DXP pathway-mediated biosynthesis of IPP and DMAPP. Thin arrows indicate the glycolytic reactions not essential for malate utilization. Encircled numbers indicate the enzymes: 1, malate dehydrogenase; 2, malic enzyme; 3, pyruvate carboxylase; 4, phosphoenolpyruvate (PEP) carboxykinase; 5, enolase; 6, phosphoglycerate mutase; 7, phosphoglycerate kinase; 8, glyceraldehyde 3-phosphate dehydrogenase; 9, pyruvate kinase; 10, pyruvate dehydrogenase; and 11, 1-deoxy-D-xylulose-5-phosphate synthase. Malate is given in a rectangular box to indicate its supply from the media. Dotted arrows indicate multistep enzyme pathways

Possible Homo sapiens genes, matched automatically to the figure's text: INPP5E
